# serum/glucocorticoid regulated kinase 2
Class: enzyme
Family: SGK family
Genes: human SGK2; mouse Sgk2; rat Sgk2

Ligands:
1. privosegtor (activator, activation; human; PMID 30815844)
2. GSK650394 (inhibitor, inhibition, selective; pIC50 7.0; human; PMID 18794135)
3. compound 14n [PMID: 25589934] (inhibitor, inhibition; pIC50 6.9; human; PMID 25589934)